One subsystem of OptFlux repository model iSO783, a genome-scale metabolic model of Shewanella oneidensis MR-1: 51 reactions and 45 genes.

reaction | equation | compartment | EC | gene rule | PMID
arabinose 5 phosphate isomerase | D Ribulose 5 phosphate <=> D Arabinose 5 phosphate | cytosol | 5.3.1.13 | - | -
acetate CoA ligase ADP forming | ATP + CoA + Propionate => ADP + Phosphate + Propanoyl CoA | cytosol | 6.2.1.13 | SO1900 or SO2743 | -
2 methylcitrate synthase | H2O + Oxaloacetate + Propanoyl CoA => 2 Hydroxybutane 1 2 3 tricarboxylate + CoA + H | cytosol | 4.1.3.31 | SO0344 | -
2 methylcitrate dehydratase | 2 Hydroxybutane 1 2 3 tricarboxylate => cis 2 Methylaconitate + H2O | cytosol | 4.2.1.79 | SO0343 | -
2 methylisocitrate hydratase | cis 2 Methylaconitate + H2O => Methylisocitrate | cytosol | 4.2.1.99 | SO0432 | -
methylisocitrate lyase | Methylisocitrate <=> Pyruvate + Succinate | cytosol | 4.1.3.30 | SO0345 | -
serine pyruvate aminotransferase | Pyruvate + L Serine => L Alanine + Hydroxypyruvate | cytosol | 2.6.1.51 | SO4343 | -
glycerate dehydrogenase | H + Hydroxypyruvate + Nicotinamide adenine dinucleotide reduced <=> R Glycerate + NAD+ | cytosol | 1.1.1.29 | SO3631 | -
glycerate kinase | ATP + R Glycerate => D Glycerate 2 phosphate + ADP + H | cytosol | 2.7.1.31 | SO1770 | -
2 hydroxy 3 oxopropionate reductase NAD | R Glycerate + NAD+ <=> 2 Hydroxy 3 oxopropanoate + H + Nicotinamide adenine dinucleotide reduced | cytosol | 1.1.1.60 | SO2771 | -
alcohol dehydrogenase ethanol NAD | Ethanol + NAD+ <=> Acetaldehyde + H + Nicotinamide adenine dinucleotide reduced | cytosol | 1.1.1.1 | SO2136 | -
aldehyde dehydrogenase acetaldehyde NAD | Acetaldehyde + H2O + NAD+ => Acetate + 2 H + Nicotinamide adenine dinucleotide reduced | cytosol | 1.2.1.3 | SO4480 | -
Amylomaltase maltotriose | Maltose + Maltotriose => D Glucose + Maltotetraose | cytosol | 2.4.1.25 | SO1493 | -
Amylomaltase maltotetraose | Maltose + Maltotetraose => D Glucose + Maltopentaose | cytosol | 2.4.1.25 | SO1493 | -
Amylomaltase maltopentaose | Maltose + Maltopentaose => D Glucose + Maltohexaose | cytosol | 2.4.1.25 | SO1493 | -
Amylomaltase maltohexaose | Maltose + Maltohexaose => D Glucose + Maltoheptaose | cytosol | 2.4.1.25 | SO1493 | -
Deoxyribokinase | ATP + Deoxyribose => 2 Deoxy D ribose 5 phosphate + ADP + H | cytosol | 2.7.1.15 | SO0810 | -
deoxyribose phosphate aldolase | 2 Deoxy D ribose 5 phosphate => Acetaldehyde + Glyceraldehyde 3 phosphate | cytosol | 4.1.2.4 | SO1217 | -
phosphopentomutase deoxyribose | 2 Deoxy D ribose 1 phosphate <=> 2 Deoxy D ribose 5 phosphate | cytosol | 5.4.2.7 | SO1219 | -
Fatty acid oxidation tetradecanoateubiquinone | ATP + 7 CoA + 6 H2O + 6 NAD+ + tetradecanoate C140 + 6 Ubiquinone 8 => 7 Acetyl CoA + AMP + 6 H + 6 Nicotinamide adenine dinucleotide reduced + Diphosphate + 6 Ubiquinol 8 | cytosol | - | ((SO0020 and SO0021) and SO2581 and SO2536) or ((SO0020 and SO0021) and SO3664 and SO2536) | -
Fatty acid oxidation hexadecanoateubiquinone | ATP + 8 CoA + 7 H2O + hexadecanoate n C160 + 7 NAD+ + 7 Ubiquinone 8 => 8 Acetyl CoA + AMP + 7 H + 7 Nicotinamide adenine dinucleotide reduced + Diphosphate + 7 Ubiquinol 8 | cytosol | - | ((SO0020 and SO0021) and SO2581 and SO2536) or ((SO0020 and SO0021) and SO3664 and SO2536) | -
Fatty acid oxidation octadecanoateubiquinone | ATP + 9 CoA + 8 H2O + 8 NAD+ + octadecanoate n C180 + 8 Ubiquinone 8 => 9 Acetyl CoA + AMP + 8 H + 8 Nicotinamide adenine dinucleotide reduced + Diphosphate + 8 Ubiquinol 8 | cytosol | - | ((SO0020 and SO0021) and SO2581 and SO2536) or ((SO0020 and SO0021) and SO3664 and SO2536) | -
galactokinase | ATP + D Galactose <=> ADP + alpha D Galactose 1 phosphate + H | cytosol | 2.7.1.6 | SO0694 | -
UTP glucose 1 phosphate uridylyltransferase | D Glucose 1 phosphate + H + UTP <=> Diphosphate + UDPglucose | cytosol | 2.7.7.9 | SO1665 | -
UDPglucose 4 epimerase | UDPglucose <=> UDPgalactose | cytosol | 5.1.3.2 | SO3173 or SO1664 | -
glycerol kinase | ATP + Glycerol => ADP + sn Glycerol 3 phosphate + H | cytosol | 2.7.1.30 | SO4230 | -
glycerol 3 phosphate dehydrogenase NADP | sn Glycerol 3 phosphate + NADP+ <=> Dihydroxyacetone phosphate + H + Nicotinamide adenine dinucleotide phosphate reduced | cytosol | 1.1.1.94 | SO0053 | -
4 hydroxybutyrate CoA transferase | 4 Hydroxybutanoate + Butanoyl CoA => 4 Hydroxybutyryl CoA + Butyrate | cytosol | - | SO1708 | -
Hexosaminidase | Chitobiose + H2O => 2 N Acetyl D glucosamine | cytosol | 3.2.1.52 | SO2250 or SO3509 | -
N acetylglucosamine kinase | N Acetyl D glucosamine + ATP => N Acetyl D glucosamine 6 phosphate + ADP + H | cytosol | 2.7.1.59 | SO3507 | -
N acetylglucosamine 6 phosphate deacetylase | N Acetyl D glucosamine 6 phosphate + H2O => Acetate + D Glucosamine 6 phosphate | cytosol | 3.5.1.25 | SO3505 | -
glucosamine 6 phosphate deaminase | D Glucosamine 6 phosphate + H2O => D Fructose 6 phosphate + Ammonium | cytosol | 3.5.99.6 | SO3506 | -
D lactate dehydrogenase | D Lactate + Ubiquinone 8 => Pyruvate + Ubiquinol 8 | cytosol | 1.1.2.4 | SO1521 | -
D lactate dehydrogenase | D Lactate + Menaquinone 7 => Menaquinol 7 + Pyruvate | cytosol | 1.1.2.4 | SO1521 | -
D lactate dehydrogenase | D Lactate + methylmenaquinone 7 => methymenaquinol 7 + Pyruvate | cytosol | 1.1.2.4 | SO1521 | -
L Lactate dehydrogenase ubiquinone | L Lactate + Ubiquinone 8 => Pyruvate + Ubiquinol 8 | cytosol | 1.1.2.3 | SO1518 and SO1519 and SO1520 | -
L Lactate dehydrogenase menaquinone 7 | L Lactate + Menaquinone 7 => Menaquinol 7 + Pyruvate | cytosol | 1.1.2.3 | SO1518 and SO1519 and SO1520 | -
L Lactate dehydrogenase methylmenaquinone 7 | L Lactate + methylmenaquinone 7 => methymenaquinol 7 + Pyruvate | cytosol | 1.1.2.3 | SO1518 and SO1519 and SO1520 | -
malate thiokinase | ATP + CoA + L Malate => ADP + Malyl CoA + Phosphate | cytosol | 6.2.1.9 | - | -
Malyl CoA lyase | Malyl CoA => Acetyl CoA + Glyoxylate | cytosol | 4.1.3.24 | - | -
methionyl aminopeptidase | gly asp L + H2O <=> L Aspartate + Glycine | cytosol | 3.4.11.18 | - | -
methionyl aminopeptidase | gly glu L + H2O <=> L Glutamate + Glycine | cytosol | 3.4.11.18 | - | -
2 Oxobutanoate formate lyase | 2 Oxobutanoate + CoA => Formate + Propanoyl CoA | cytosol | 2.3.1, 2.3.1.54 | SO2912 and SO2913 | -
S Formylglutathione hydralase | S Formylglutathione + H2O <=> Formate + Reduced glutathione + H | cytosol | 3.1.2.12 | SO2055 | -
S hydroxymethyl glutathione synthase | Formaldehyde + Reduced glutathione <=> S Hydroxymethyl glutathione | cytosol | - | - | -
S hydroxymethyl glutathione dehydrogenase | S Hydroxymethyl glutathione + NAD+ => S Formylglutathione + H + Nicotinamide adenine dinucleotide reduced | cytosol | - | SO2054 or SOA0161 | -
phosphoglycolate phosphatase | 2 Phosphoglycolate + H2O => Glycolate + Phosphate | cytosol | 3.1.3.18 | SO0293 | -
phosphoglucomutase | D Glucose 1 phosphate <=> D Glucose 6 phosphate | cytosol | 5.4.2.2 | SO2336 | -
phosphomannomutase | D Mannose 1 phosphate <=> D Mannose 6 phosphate | cytosol | 5.4.2.8 | SO1755 | -
phosphopentomutase | alpha D Ribose 1 phosphate <=> alpha D Ribose 5 phosphate | cytosol | 5.4.2.7 | SO1219 | -
ribokinase | ATP + D Ribose => ADP + H + alpha D Ribose 5 phosphate | cytosol | 2.7.1.15 | SO0810 | -

Genes: SO1900, SO2743, SO3507, SO3505, SO2136, SO4480, SO1493, SO0810, SO1217, SO0020, SO0021, SO2581, SO2536, SO3664, SO0053, SO3506, SO0694, SO1665, SO1770, SO3631, SO4230, SO1708, SO2054, SOA0161, SO2771, SO2250, SO3509, SO1521, SO1518, SO1519, SO1520, SO0343, SO0344, SO0432, SO0345, SO2912, SO2913, SO0293, SO2336, SO1755, SO1219, SO2055, SO4343, SO3173, SO1664

Subsystem: Alternate Carbon Metabolism